Organism: Heliobacterium mobile (Heliobacillus mobilis)

Member: Light-independent protochlorophyllide reductase subunit B, gene bchB, UniProt Q9ZGE8, EC 1.3.7.7
  chlorophyllide a + oxidized 2[4Fe-4S]-[ferredoxin] + 2 ADP + 2 phosphate = protochlorophyllide a + reduced 2[4Fe-4S]-[ferredoxin] + 2 ATP + 2 H2O [RHEA:28202]
  Cofactors: [4Fe-4S] cluster
  Evidence for the pathway: by sequence model
Member: Light-independent protochlorophyllide reductase iron-sulfur ATP-binding protein, gene bchL, UniProt Q9ZGF0, EC 1.3.7.7
  chlorophyllide a + oxidized 2[4Fe-4S]-[ferredoxin] + 2 ADP + 2 phosphate = protochlorophyllide a + reduced 2[4Fe-4S]-[ferredoxin] + 2 ATP + 2 H2O [RHEA:28202]
  Cofactors: [4Fe-4S] cluster
  Function: Component of the dark-operative protochlorophyllide reductase (DPOR) that uses Mg-ATP and reduced ferredoxin to reduce ring D of protochlorophyllide (Pchlide) to form chlorophyllide a (Chlide). This reaction is light-independent. The L component serves as a unique electron donor to the NB-component of the complex, and binds Mg-ATP.
  Evidence for the pathway: by sequence model
Member: Light-independent protochlorophyllide reductase subunit N, gene bchN, UniProt Q9ZGE9, EC 1.3.7.7
  chlorophyllide a + oxidized 2[4Fe-4S]-[ferredoxin] + 2 ADP + 2 phosphate = protochlorophyllide a + reduced 2[4Fe-4S]-[ferredoxin] + 2 ATP + 2 H2O [RHEA:28202]
  Cofactors: [4Fe-4S] cluster
  Function: Component of the dark-operative protochlorophyllide reductase (DPOR) that uses Mg-ATP and reduced ferredoxin to reduce ring D of protochlorophyllide (Pchlide) to form chlorophyllide a (Chlide). This reaction is light-independent. The NB-protein (BchN-BchB) is the catalytic component of the complex.
  Evidence for the pathway: by sequence model

Pathway: bacteriochlorophyll biosynthesis (light-independent) (porphyrin-containing compound metabolism) in Heliobacterium mobile (Heliobacillus mobilis).
